Organism: Pseudomonas aeruginosa PAO1
Source: PAMDB

## Proteins
Gamma-glutamyl phosphate reductase (proA, PA4007); Glutamate 5-kinase (proB, PA4565); probable ATP-binding component of ABC transporter (PA2350); Betaine aldehyde dehydrogenase (betB, PA5373)

## Metabolites
1-Pyrroline-5-carboxylic acid; Adenosine diphosphate; L-Proline; Phosphate; NADH; Ubiquinone-1; L-Glutamic gamma-semialdehyde; Water; NADP; NADPH; Hydrogen Ion; Adenosine triphosphate; NAD; L-Glutamic acid; L-Glutamic acid 5-phosphate

Pathway: proline metabolism